# GTF2A1L
Type: protein
Organism: Homo sapiens
Identifier: Q9UNN4
Protein name: TFIIA-alpha and beta-like factor

Curated causal relations that act on it:
1. CSNK2A1 (Casein kinase II subunit alpha) up-regulates the activity of GTF2A1L by phosphorylation at Ser418 (VEEDPLNsGDDVSEQ), Ser357 (DGSGDTSsNEEIGST), Ser356 (VDGSGDTsSNEEIGS), Ser423 (LNSGDDVsEQDVPDL).
  Evidence (PMID 12107178; in vitro): ALF was able to stabilize the binding of TBP to DNA, but it could not stabilize TBP mutants A184E, N189E, E191R, and R205E nor could it facilitate binding of the TBP-like factor TRF2/TLF to a consensus TATA element. However, phosphorylation of ALF with casein kinase II resulted in the partial restoration of complex formation using mutant TBPs.   Because the residues involved (Ser-280, Ser-281, Ser-316, and Ser-321) are conserved in ALF (Ser-356, Ser-357, Ser-418, and Ser-423), we tested whether its activity might also be affected by this modification. We first showed that ALF and TFIIAα/β polypeptides incubated with casein kinase II and [γ-32P]ATP could be labeled.
2. CSNK2A2 (Casein kinase II subunit alpha') up-regulates the activity of GTF2A1L by phosphorylation at Ser357 (DGSGDTSsNEEIGST), Ser418 (VEEDPLNsGDDVSEQ), Ser423 (LNSGDDVsEQDVPDL), Ser356 (VDGSGDTsSNEEIGS).
  Evidence (PMID 12107178; in vitro): ALF was able to stabilize the binding of TBP to DNA, but it could not stabilize TBP mutants A184E, N189E, E191R, and R205E nor could it facilitate binding of the TBP-like factor TRF2/TLF to a consensus TATA element. However, phosphorylation of ALF with casein kinase II resulted in the partial restoration of complex formation using mutant TBPs.   Because the residues involved (Ser-280, Ser-281, Ser-316, and Ser-321) are conserved in ALF (Ser-356, Ser-357, Ser-418, and Ser-423), we tested whether its activity might also be affected by this modification. We first showed that ALF and TFIIAα/β polypeptides incubated with casein kinase II and [γ-32P]ATP could be labeled.